# 1H-pyrrole-2-carbonyl-[peptidyl-carrier protein] brominase
EC 1.14.19.57
Class: Oxidoreductases > Acting on paired donors, with incorporation or reduction of molecular oxygen > With oxidation of a pair of donors resulting in the reduction of O2 to two molecules of water
Systematic name: 1H-pyrrole-2-carbonyl-[peptidyl-carrier protein]:FADH2 oxidoreductase (brominating)
Also called: bmp2 (gene name)

## Reaction
  1H-pyrrole-2-carbonyl-[Bmp1 peptidyl-carrier protein] + 3 FADH2 + 3 bromide + 3 O2 = 3,4,5-tribromo-1H-pyrrole-2-carbonyl-[Bmp1 peptidyl-carrier protein] + 3 FAD + 6 H2O (overall reaction)
  (1a) 1H-pyrrole-2-carbonyl-[Bmp1 peptidyl-carrier protein] + FADH2 + bromide + O2 = 5-bromo-1H-pyrrole-2-carbonyl-[Bmp1 peptidyl-carrier protein] + FAD + 2 H2O
  (1b) 5-bromo-1H-pyrrole-2-carbonyl-[Bmp1 peptidyl-carrier protein] + FADH2 + bromide + O2 = 4,5-dibromo-1H-pyrrole-2-carbonyl-[Bmp1 peptidyl-carrier protein] + FAD + 2 H2O
  (1c) 4,5-dibromo-1H-pyrrole-2-carbonyl-[Bmp1 peptidyl-carrier protein] + FADH2 + bromide + O2 = 3,4,5-tribromo-1H-pyrrole-2-carbonyl-[Bmp1 peptidyl-carrier protein] + FAD + 2 H2O

## Reactions in KEGG
  Pyrrole-2-carbonyl-[pcp] + 3 FADH2 + 3 Bromide + 3 Oxygen <=> 3,4,5-Tribromo-1H-pyrrole-2-carbonyl-[peptidyl-carrier protein] + 3 FAD + 6 H2O (R12030)
  Pyrrole-2-carbonyl-[pcp] + FADH2 + Bromide + Oxygen <=> 5-Bromo-1H-pyrrole-2-carbonyl-[peptidyl-carrier protein] + FAD + 2 H2O (R12027)
  5-Bromo-1H-pyrrole-2-carbonyl-[peptidyl-carrier protein] + FADH2 + Bromide + Oxygen <=> 4,5-Dibromo-1H-pyrrole-2-carbonyl-[peptidyl-carrier protein] + FAD + 2 H2O (R12028)
  4,5-Dibromo-1H-pyrrole-2-carbonyl-[peptidyl-carrier protein] + FADH2 + Bromide + Oxygen <=> 3,4,5-Tribromo-1H-pyrrole-2-carbonyl-[peptidyl-carrier protein] + FAD + 2 H2O (R12029)

## Substrates
  1H-pyrrole-2-carbonyl-[Bmp1 peptidyl-carrier protein]; FADH2; bromide; O2; 5-bromo-1H-pyrrole-2-carbonyl-[Bmp1 peptidyl-carrier protein]; 4,5-dibromo-1H-pyrrole-2-carbonyl-[Bmp1 peptidyl-carrier protein]

## Products
  3,4,5-tribromo-1H-pyrrole-2-carbonyl-[Bmp1 peptidyl-carrier protein]; FAD; H2O; 5-bromo-1H-pyrrole-2-carbonyl-[Bmp1 peptidyl-carrier protein]; 4,5-dibromo-1H-pyrrole-2-carbonyl-[Bmp1 peptidyl-carrier protein]

## Comment
  The enzyme, characterized from marine bacteria of the Pseudoalteromonas genus, belongs to a family of FAD-dependent halogenases that act on acyl-carrier protein-tethered substrates. It catalyses three successive rounds of bromination. While the order has not been verified, it is believed to resemble that of EC 1.14.19.56, S-(1H-pyrrole-2-carbonyl)-[peptidyl-carrier protein] chlorinase, due to significant sequence homology. Reduced FAD is provided in situ by a dedicated reductase and diffuses into the active site, where it reacts with the oxygen and bromide ion, resulting in formation of a bromoamine intermediate on a catalytic lysine side chain, and the eventual transfer of the bromide to the substrate. The enzyme from Pseudoalteromonas luteoviolacea 2ta16 is specific for bromide and does not accept chloride.

## Orthologs
  1H-pyrrole-2-carbonyl-[peptidyl-carrier protein] brominase (bmp2, K22692)

## History
  EC 1.14.19.57 created 2018

## References
  Agarwal V et al. Biosynthesis of polybrominated aromatic organic compounds by marine bacteria. Nat Chem Biol 10:640-7 (2014) PMID:24974229
